Organism: Escherichia coli K-12 MG1655
Source: RegulonDB 14.5
Location: 3752963-3754428, reverse strand
Promoter sequences: the transcription start is the capital letter

Genes in order:
1. yiaW (b3587): DUF3302 domain-containing protein YiaW
2. yiaV (b3586): putative membrane fusion protein YiaV

Transcription units:
- yiaW, yiaV; activated by YiaU. Weak evidence.

Operon: yiaWV
